MNXR196234: R09118

Reaction: 3beta-hydroxy-9beta-pimara-7,15-dien-19,6beta-olide = 9beta-pimara-7,15-dien-19-oate
Not balanced or not checked.
Compounds:
- 3beta-hydroxy-9beta-pimara-7,15-dien-19,6beta-olide (MNXM1368802; chebi:49195), C20H28O3, charge 0, SMILES C=C[C@]1(C)CC[C@@H]2C(=C[C@H]3OC(=O)[C@]4(C)[C@H]3[C@]2(C)CC[C@@H]4O)C1
- 9beta-pimara-7,15-dien-19-oate (MNXM2960; chebi:63659), C20H29O2, charge -1, SMILES C=C[C@]1(C)CC[C@@H]2C(=CC[C@@H]3[C@]2(C)CCC[C@]3(C)C(=O)[O-])C1

The same reaction in each source database:
- KEGG R09118: 9beta-Pimara-7,15-dien-19-oate <=> 3beta-Hydroxy-9beta-pimara-7,15-diene-19,6beta-olide
- ModelSEED rxn15983 (R09118): 9beta-Pimara-7,15-dien-19-oate = 3beta-Hydroxy-9beta-pimara-7,15-diene-19,6beta-olide
